GMP biosynthesis in Sulfolobus acidocaldarius (strain ATCC 33909 / DSM 639 / JCM 8929 / NBRC 15157 / NCIMB 11770)

Class: Purine metabolism

Sub-pathway: GMP from XMP (L-Gln route)
Step 1 of 1: GMP synthase [glutamine-hydrolyzing] subunit A, gene guaAA (Saci_0548), UniProt Q8X239, EC 6.3.5.2
  XMP + L-glutamine + ATP + H2O = GMP + L-glutamate + AMP + diphosphate + 2 H(+) [RHEA:11680]
  Evidence for the pathway: by sequence model
